MNXR154988: Transport of 5, 6-EET, Diffusion

Reaction: 5,6-epoxy-(8Z,11Z,14Z)-eicosatrienoate (MNXM6120) [side 1] = 5,6-epoxy-(8Z,11Z,14Z)-eicosatrienoate (MNXM6120) [side 2]
Mass and charge balanced. Transport between compartments.

The same reaction in each source database:
- BiGG C14768td (Transport of 5, 6-EET, Diffusion): 5,6-EET [extracellular] = 5,6-EET [cytosol]
- BiGG EX_C14768_e (Exchange of 5, 6-EET): 5,6-EET [model boundary] = 5,6-EET [extracellular]
- VMH C14768td: 5,6-EET [cytosol] => 5,6-EET [extracellular]
